3-Phosphonopyruvate + L-Glutamate <=> 2-Amino-3-phosphonopropanoate + 2-Oxoglutarate
KEGG reaction R04051

## Equation
3-Phosphonopyruvate + L-Glutamate <=> 2-Amino-3-phosphonopropanoate + 2-Oxoglutarate

## Compounds
- L-Glutamate (C00025, C5H9NO4)
- 2-Oxoglutarate (C00026, C5H6O5)
- 3-Phosphonopyruvate (C02798, C3H5O6P)
- 2-Amino-3-phosphonopropanoate (C05672, C3H8NO5P)

## Substrate-product pairs
- L-Glutamate / 2-Oxoglutarate (RC00006)
- 3-Phosphonopyruvate / 2-Amino-3-phosphonopropanoate (RC00006)

## Pathways
- Phosphonate and phosphinate metabolism (map00440)
- Metabolic pathways (map01100)

## Enzymes
- (EC 2.6.1.-)
